bexagliflozin
Mus musculus, Comparative Toxicogenomics Database, MeSH C000705992

Effects on cell and tissue processes:
- [[bexagliflozin affects glucose metabolic process] which affects glucose homeostasis] which results in decreased abundance of Blood Glucose, in Blood (PMID 21215314)
